Reaction: (2E)-geranyl diphosphate = diphosphate + gamma-terpinene
Mass and charge balanced.
Compounds:
- (2E)-geranyl diphosphate (MNXM100; chebi:58057), C10H17O7P2, charge -3, SMILES CC(C)=CCC/C(C)=C/COP(=O)([O-])OP(=O)([O-])[O-]
- diphosphate (MNXM11; chebi:33019), HO7P2, charge -3, SMILES [H]OP(=O)([O-])OP(=O)([O-])[O-]
- gamma-terpinene (MNXM5764; chebi:10577), C10H16, charge 0, SMILES CC1=CCC(C(C)C)=CC1

The same reaction in each source database:
- KEGG: Geranyl diphosphate <=> gamma-Terpinene + Diphosphate
- MetaCyc: geranyl diphosphate => gamma-terpinene + diphosphate
- Rhea: (2E)-geranyl diphosphate = gamma-terpinene + diphosphate
- ModelSEED: Geranyldiphosphate = PPi + H+ + gamma-Terpinene

Names: geranyl-diphosphate diphosphate-lyase (cyclizing, gamma-terpinene-forming); R09969; gamma-terpinene synthase
EC numbers: 4.2.3.114 (gamma-terpinene synthase)
Source identifiers: KEGG R09969, MetaCyc RXN-8547, Rhea 32559, ModelSEED rxn16815
MetaNetX MNXR113362
